Cysteine
Bos taurus, Comparative Toxicogenomics Database, MeSH D003545

Interactions in context:
- Cysteine promotes the reaction [[[LPO protein co-treated with Hydrogen Peroxide] results in increased oxidation of Acrylonitrile] which results in increased chemical synthesis of Cyanides] (PMID 19825401)

Effects on cell and tissue processes:
- [Vitamin B 12 affects amino acid biosynthetic process] which results in increased abundance of Cysteine, in Plasma (PMID 17582128)
- Cysteine inhibits the reaction [[3,4-dihydroxyphenylacetaldehyde results in increased protein modification process] which binds to ALB protein], in Serum (PMID 34314733)
